EC 1.14.13.25: methane monooxygenase (soluble)

Other names: methane hydroxylase
Class: Oxidoreductases (EC 1.-.-.-) > Acting on paired donors, with incorporation or reduction of molecular oxygen. The oxygen incorporated need not be derived from O2 (EC 1.14.-.-) > With NADH or NADPH as one donor, and incorporation of one atom of oxygen (EC 1.14.13.-)
Reaction catalysed:
- methane + NADH + O2 + H(+) = methanol + NAD(+) + H2O
- methane + NADPH + O2 + H(+) = methanol + NADP(+) + H2O
Rhea reactions: methane + NADH + O2 + H(+) = methanol + NAD(+) + H2O (RHEA:13637); methane + NADPH + O2 + H(+) = methanol + NADP(+) + H2O (RHEA:13641)
Comments:
- The enzyme is soluble, in contrast to the particulate enzyme, EC 1.14.18.3.
- Broad specificity; many alkanes can be hydroxylated, and alkenes are converted into the corresponding epoxides; CO is oxidized to CO2, ammonia is oxidized to hydroxylamine, and some aromatic compounds and cyclic alkanes can also be hydroxylated, but more slowly.
Cofactors recorded on its proteins: Fe cation (2), [2Fe-2S] cluster (2)

Swiss-Prot proteins (8 in 2 organisms):
- Methylococcus capsulatus (strain ATCC 33009 / NCIMB 11132 / Bath): mmoX (P22869), mmoY (P18798), mmoZ (P11987), mmoC (P22868)
- Methylosinus trichosporium: mmoX (P27353), mmoY (P27354), mmoZ (P27355), mmoC (Q53563)
